Caption: Schematic diagram of the mechanisms of mitochondrial Ca2+ homeostasis and mitophagy in regulating AD ferroptosis. (1). ER stress and Aβ promote mitochondrial Ca2+ influx, leading to mitochondrial Ca2+ overload, ferroptosis, and cellular dysfunction. (2). When mitochondrial damage reduces membrane potential, PINK1 accumulates on the outer mitochondrial membrane (OMM), forming a complex with TOM. PINK1 activates Parkin, which ubiquitinates mitochondrial proteins. Ubiquitinated mitochondria are engulfed by autophagosomes via LC3 complexes, fuse with lysosomes, and are degraded, inhibiting ferroptosis. (3). OMM receptors (e.g., BNIP3, NIX, FUNDC1) can directly bind LC3 to initiate mitophagy independently of the PINK1/Parkin pathway, suppressing ferroptosis. GRP75, glucose-regulated protein 75; IP3R, inositol 1,4,5-trisphosphate receptor; VDAC, voltage-dependent anion channel; MCU, mitochondrial calcium uniporter; OMM, outer mitochondrial membrane; IMM, inner mitochondrial membrane; PINK1, PTEN-induced putative kinase 1; Parkin/PARK2, Parkinson disease protein 2; TOM, translocase of outer mitochondrial membrane; LC3, microtubule-associated protein 1 light chain 3; BNIP3, BCL2/adenovirus E1B 19 kDa protein-interacting protein 3; NIX, BNIP3-like; FUNDC1, FUN14 domain-containing protein 1; LETM1, mitochondrial proton/calcium exchanger protein; MPTP, mitochondrial permeability transition pore; NCLX, mitochondrial sodium/calcium exchanger protein; PS1, presenilin 1
Paper: Insights into targeted ferroptosis in mechanisms, biology, and role of Alzheimer's disease: an update. Bingyuan Zhou, et al. Front Aging Neurosci. 2025;17(NA). PMC12319056, F9
Pathway figure: Mechanisms of mitochondrial Ca2+ homeostasis and mitophagy in regulating AD ferroptosis
